ZFP64: innate immunity interactions
Curated in InnateDB. Organism: Homo sapiens.

- ZFP64 physically associates with RELA (P65) (physical association). coimmunoprecipitation, epithelial cell, embryonic kidney cell line, PMID 23857586